An enzyme

This enzyme is Transferred to 3.5.99.11.
EC 3.5.1.120
Class: Hydrolases > Acting on carbon-nitrogen bonds, other than peptide bonds > In linear amides

[Comment]
Transferred entry: 2-aminomuconate deaminase (2-hydroxymuconate-forming). Now EC 3.5.99.11, 2-aminomuconate deaminase (2-hydroxymuconate-forming)

[History]
EC 3.5.1.120 created 2016, deleted 2017
